Compound: [Protein-PII]
KEGG compound C05250
Also called: Nitrogen regulatory protein P-II

## Properties
- Formula: C10H10N2O3R2

## Reactions
- UTP + [Protein-PII] <=> Diphosphate + Uridylyl-[protein-PII] (R04733, EC 2.7.7.59)

## Comment
- Generic compound in reaction hierarchy

## Cross-references
- PubChem: 7638
